Possible Homo sapiens genes, matched automatically to the figure's text: IRS1, RANBP2, IGF1R, JUN, SNAI2, LEF1, CCND1, AXIN2, GSK3B, BNIP3, IGF1, CDH1
Possible Mus musculus genes, matched automatically to the figure's text: Ranbp2, Jun, Snai2, Lef1, Ccnd1, Axin2, Nfe2l2, Bnip3, Cdh1

Caption: IGF-1R trafficking routes and signaling to the mitochondria and from the Golgi and the Nucleus. (A) The IGF-1R translocates to the Golgi apparatus. In migratory cell lines, IGF-1R autophosphorylates Tyr1250/1251 in an adhesion dependent manner. Phosphorylation of Tyr1250/1251 IGF-1R leads to rapid IGF-1R endocytosis leads to activation of the MAPK pathway and results in translocation of the IGF-1R to the Golgi which promotes sustained SHC activation to facilitate migration. points. The release and retention of IGF-1R in the Golgi may be regulated by β1-Integrin and its interaction with the ECM. In cells with low or no migratory capacity, IGF-1R remains on the surface inducing signaling from the membrane. The interaction with other proteins, including E-cadherin, stabilizes the adhesion points and internalization rate of the IGF-1R is low. (B) IGF-1R translocates to the nucleus. IGF-1 binding to the IGF-1R induces the translocation of the membrane receptor to the nucleus. Various mechanisms have been proposed for the import of the IGF-1R to the nucleus. Nuclear IGF-1R can bind to DNA and enhance or initiate the transcription of various genes, leading to cell survival, migration, EMT and cell cycle progression. (C) IGF-1 signaling regulates mitochondrial function. The activation of the PI3-K pathway in response to IGF-1 induces the expression of the mitophagy regulators PGC1β and PRC. Inhibition of GSK-3 β by PI3-K activation leads to the release of NFE2L2/Nrf2, which translocates to the nucleus to enhance the expression of the mitophagy receptor BNIP-3. Activation of IGF1-R also enhances the expression of the UTP importer PNC-1, which was linked to cell growth and the reduction of ROS. Through these pathways IGF-1 signaling contributes to the maintenance of mitochondrial homeostasis. Figure elements adapted from Servier Medical Art (https://smart.servier.com/), under license CC-BY3.0.
Paper: Controlled Signaling—Insulin-Like Growth Factor Receptor Endocytosis and Presence at Intracellular Compartments. Leonie Rieger, et al. Front Endocrinol (Lausanne). 2020;11:620013. PMC7878670, F2
Pathway figure: IGF-1R trafficking routes and signaling to the mitochondria and from the Golgi and the Nucleus
